Reaction class: C1y-C4a:O2x-*:C1z+O1a-C1z+O4a; O2x-O1a:C1y-*:C1y-C1y
KEGG reaction class RC02389 (atom-type changes at the reaction centre, the different atoms and the matched atoms)

[Substrate-product pairs]
- Aldosterone / Aldosterone hemiacetal

[Reactions]
- Aldosterone <=> Aldosterone hemiacetal (R08953)

[Pathways]
- Steroid hormone biosynthesis (rn00140)
